Increase, DNA damage leads to Increase, Mitochondrial dysfunction
Key event relationship 3763, AOP-Wiki
Upstream event: Increase, DNA damage
Downstream event: Increase, Mitochondrial dysfunction

Part of:
- DNA adduct formation leading to kidney failure (AOP 472)
- Binding and activation of AhR lead to cardiovascular aging (AOP 645)